EC 3.2.1.20: alpha-glucosidase (BRENDA) (part 5 of 27)
Reaction: Hydrolysis of terminal, non-reducing (1->4)-linked alpha-D-glucose residues with release of D-glucose

Substrates and products (continued):
- amylopectin + H2O -> alpha-D-glucose; Rana japonica, Lipomyces starkeyi, Lentinula edodes, Mucor racemosus, Talaromyces purpureogenus, Sus scrofa, Camelus dromedarius [Takesue 1996, Kelly 1985, Yamasaki 1978, Yamasaki 1977c, Yamasaki 1976b, Matsui 1983, Sorensen 1982, Mohamed 2007]
- amylopectin + H2O -> alpha-D-glucose (preferred substrate); Panicum miliaceum [Yamasaki 2005]
- amylopectin + H2O -> D-glucose + ? (assay at 37°C); Dermatophagoides farinae, Tyroborus lini, Tyrophagus putrescentiae, Aleuroglyphus ovatus, Acarus siro, Chortoglyphus arcuatus, Carpoglyphus lactis, Caloglyphus redickorzevi, Lepidoglyphus destructor [Erban 2009]
- amylopectin + H2O -> D-glucose + ? (from maize, best substrate); Alkalihalophilus pseudofirmus, Alkalihalophilus pseudofirmus 703 [Wang 2017b]
- amylose + H2O -> alpha-D-glucose; Aspergillus awamori, Rana japonica, Oryza sativa, Lipomyces starkeyi, Beta vulgaris, Glycine max, Allium fistulosum, Vigna radiata, Lentinula edodes, Mucor racemosus, Penicillium oxalicum, Talaromyces purpureogenus, Sus scrofa, Aspergillus niger [Yamasaki 1977a, Takesue 1996, Yamasaki 1987, Kelly 1985, Yamasaki 1985a, Suzuki 1985b, Yamasaki 1985b, Suzuki 1984, Yamasaki 1979, Yamasaki 1978, Yamasaki 1977c, Yamasaki 1977d, Yamasaki 1976b, Matsui 1983, Yamasaki 1991, Kita 1991]
- amylose + H2O -> alpha-D-glucose (amylose EX-1); Panicum miliaceum [Yamasaki 2005]
- amylose + H2O -> alpha-D-glucose (high activity); Thermochaetoides thermophila [Giannesi 2006]
- amylose + H2O -> alpha-D-glucose (low activity with alpha-glucosidase Ia and IIa, only traces of activity with alpha-glucosidase Ib and IIb); Sus scrofa [Suzuki 1985a]
- amylose + H2O -> alpha-D-glucose (n = 18); Mortierella alliacea [Tanaka 2002]
- amylose + H2O -> beta-maltose + ?; Zea mays [Matsui 1981]
- amylose + H2O -> D-glucose + ?; Purpureocillium lilacinum [Kobayashi 2003]
- beta-limit dextrin + H2O -> ?; Sus scrofa [Matsui 1983]
- D-(+)-maltose + H2O -> D-glucose; Saccharomyces cerevisiae [Yang 2016]
- D-glucose + ethanol <=> ethyl-alpha-D-glucoside (transglucosylation activity in presence of ethanol with several substrates, e.g. maltose, kojibiose, nigerose, glycogen, starch, overview, the enzyme favors the forward reaction); Mortierella alliacea [Tanaka 2002]
- D-glucose + kojibiose <=> 4-O-alpha-kojibiosyl-D-glucose; Purpureocillium lilacinum [Kobayashi 2003]
- D-glucose + maltose <=> maltotriose (transglycosylation activity); Purpureocillium lilacinum [Kobayashi 2003]
- D-glucose + nigerose <=> 4-O-alpha-nigerosyl-D-glucose; Purpureocillium lilacinum [Kobayashi 2003]
- dextrin + H2O -> ?; Saccharolobus solfataricus [Rolfsmeier 1995]
- dextrin + H2O -> alpha-D-glucose + ? (a mixture of shorter linear and branched dextrin chains is hydrolyzed at the nonreducing ends into glucose); Homo sapiens [Sim 2008]
- dextrin + H2O -> D-glucose + ? (assay at 60°C); Caldanaerobacter subterraneus subsp. tengcongensis MB4 [Zhou 2009]
- dextrin 10 + H2O -> alpha-D-glucose (27% of the activity with maltose); Picrophilus torridus [Angelov 2006]
- glycogen + H2O -> ? (assay at 65°C, pH 5.0, reaction stopped with Na2CO3); Aspergillus niveus [da Silva 2009]
- glycogen + H2O -> alpha-D-glucose; Rana japonica, Tetrahymena pyriformis, Tetrahymena pyriformis W, Mucor racemosus, Talaromyces purpureogenus, Sus scrofa, Homo sapiens, Bos taurus, Camelus dromedarius [Takesue 1996, Banno 1985, Yamasaki 1977c, Yamasaki 1976b, Matsui 1983, Minamiura 1982, Bruni 1970, Chadalavada 1997, Hermans 1991, Bijvoet 1998, Mohamed 2007, Wan 2008, McVie-Wylie 2008]
- glycogen + H2O -> alpha-D-glucose (activity with acid alpha-glucosidase I and II, no activity with neutral alpha-glucosidase); Oncorhynchus mykiss [Mehrani 1993]
- glycogen + H2O -> alpha-D-glucose (high activity); Mortierella alliacea [Tanaka 2002]
- glycogen + H2O -> alpha-D-glucose (low activity); Phaffia rhodozyma [Marin 2006]
- glycogen + H2O -> alpha-D-glucose (recombinant enzyme); Saccharolobus solfataricus [Rolfsmeier 1998]
- glycogen + H2O -> D-glucose + ? (low activity); Purpureocillium lilacinum [Kobayashi 2003]
- isomaltosaccharides + H2O -> alpha-D-glucose (hydrolysis of alpha-1,6-glycosidic bond of the nonreducing terminal unit); Thermus caldophilus [Nashiru 2001]
- isomaltose + H2O -> 2 alpha-D-glucose; Rana japonica, Bacillus subtilis, Oryza sativa, Paecilomyces variotii, Paecilomyces variotii CMI 1696, Lipomyces starkeyi, Lipomyces starkeyi CBS 1809, Glycine max, Tetrahymena pyriformis, Tetrahymena pyriformis W, Bacillus licheniformis, Zea mays, Vitis vinifera, Bacillus amyloliquefaciens, Mucor racemosus, Penicillium oxalicum, Parageobacillus thermoglucosidasius, Parageobacillus thermoglucosidasius KP 1006, Equus caballus, Saccharomycopsis fibuligera, Saccharomycopsis fibuligera KZ, Thermococcus sp., Thermococcus sp. AN1, Saccharolobus solfataricus, Hordeum vulgare, Aspergillus niger, Bacillus sp. (in: Bacteria), Bacillus sp. (in: Bacteria) SAM1606, Thermoanaerobacter thermohydrosulfuricus, Thermoanaerobacter thermohydrosulfuricus 39E, Aureobasidium pullulans, Pyrococcus furiosus, Purpureocillium lilacinum, Trichomonas vaginalis, Geobacillus stearothermophilus, Geobacillus stearothermophilus ATCC 12016 [Takesue 1996, Schönert 1998, Matsui 1988, O'Mahony 1987, Kelly 1985, Yamasaki 1985a, Yamasaki 1985b, Banno 1985, Thirunavukkarasu 1984, Matsui 1981, Peruffo 1978, Urlaub 1978, Yamasaki 1977c, Yamasaki 1977d, Suzuki 1976, Giudicelli 1980, Reiser 1995, Piller 1996, Rolfsmeier 1995, Im 1995, Kita 1991, Muslin 2000, Nakao 1994, Saha 1991, Saha 1993]
- isomaltose + H2O -> 2 alpha-D-glucose; further papers [Schoenert 1999, Constantino 1990, Kobayashi 2003, Ter Kuile 2000, Tsujimoto 2007]
- isomaltose + H2O -> 2 alpha-D-glucose (activity with alpha-glucosidase, no activity with maltase); Bacillus amyloliquefaciens [Fogarty 1985]
- isomaltose + H2O -> 2 alpha-D-glucose (best substrate); Entamoeba histolytica, Entamoeba histolytica HM1:IMSS [Bravo-Torres 2003]
- isomaltose + H2O -> 2 alpha-D-glucose (high activity with alpha-glucosidase III, very low activity with alpha-glucosidase I and II); Allium fistulosum [Suzuki 1984]
- isomaltose + H2O -> 2 alpha-D-glucose (hydrolysis of the alpha-1,6-glycosidic bond); Entamoeba histolytica [Bravo-Torres 2004]
- isomaltose + H2O -> 2 alpha-D-glucose (hydrolyzed by alpha-maltosidase I, no activity with alpha-glucosidase II and III); Saccharomyces cerevisiae [Matsusaka 1977]
- isomaltose + H2O -> 2 alpha-D-glucose (low activity); Oryza sativa, Bacillus licheniformis, Apis mellifera, Schizosaccharomyces pombe, Thermochaetoides thermophila [Yamasaki 1987, Kelly 1986, Nishimoto 2001, Okuyama 2005, Giannesi 2006]
- isomaltose + H2O -> 2 alpha-D-glucose (maltase shows low activity with isomaltose, alpha-glucosidase shows high activity); Bacillus licheniformis [Kelly 1986]
- isomaltose + H2O -> 2 alpha-D-glucose (no activity); [Bacillus] caldovelox, [Bacillus] caldovelox DSM 411, Paenibacillus amylolyticus, Malbranchea cinnamomea [Giblin 1987, Kelly 1980, Gupta 1993]
- isomaltose + H2O -> 2 alpha-D-glucose (very low activity); Aplysia fasciata, Panicum miliaceum [Andreotti 2006, Yamasaki 2005]
- isomaltose + H2O -> 2 D-glucose; Aspergillus nidulans, Aspergillus nidulans ABPU1, Pyrococcus furiosus [Kato 2002, Chang 2001]
- isomaltose + H2O -> 2 D-glucose (hydrolysis of alpha-1,6-bond); Bacillus thermoamyloliquefaciens [Kashiwabara 2000]
- isomaltose + H2O -> 2 D-glucose (hydrolyzed to e lesser extent than maltose); Thermoplasma acidophilum [Seo 2011]
- isomaltose + H2O -> 2 D-glucose (low activity); Mortierella alliacea [Tanaka 2002]
- isomaltose + H2O -> ?; Thermus thermophilus HB27, Sulfurisphaera tokodaii [Alarico 2008, Park 2013]
- isomaltose + H2O -> ? (low activity); Apis cerana indica [Kaewmuangmoon 2013]
- isomaltose + H2O -> ? (preferred substrate for strain GK24 and HB8); Thermus thermophilus HB8, Thermus thermophilus HB27 [Alarico 2008]
- isomaltose + H2O -> alpha-D-glucose + D-glucose; Bifidobacterium longum subsp. Longum, Bifidobacterium longum subsp. Longum JCM1217 [Kim 2017]
- isomaltose + H2O -> alpha-D-glucose + D-glucose (i.e. alpha-D-Glc-(1->6)-D-Glc); Sulfolobus acidocaldarius [Choi 2013]
- isomaltose -> isomaltotriose + alpha-D-glucose (product: transglucosylation products); Aspergillus niger [Duan 1995]
- isomaltotriose + H2O -> ?; Thermus thermophilus HB8, Thermus thermophilus HB27, Thermus thermophilus HB27 HB27 / ATCC BAA-163 / DSM 7039 [Alarico 2008]
- isomaltotriose + H2O -> alpha-D-glucose; Lipomyces starkeyi, Lipomyces starkeyi CBS 1809, Bacillus sp. (in: Bacteria), Bacillus amyloliquefaciens, Penicillium oxalicum, Bacillus sp. (in: Bacteria) SAM1606, Thermoanaerobacter thermohydrosulfuricus, Thermoanaerobacter thermohydrosulfuricus 39E, Bacteroides thetaiotaomicron, Bacteroides thetaiotaomicron 95-1 [Kelly 1985, Kelly 1983, Urlaub 1978, Yamasaki 1977d, Nakao 1994, Saha 1991, Smith 1991]
- isomaltotriose + H2O -> alpha-D-glucose (activity with alpha-glucosidase, no activity with maltase); Bacillus amyloliquefaciens [Fogarty 1985]
- isopanose + H2O -> alpha-D-glucose; Sus scrofa [Sorensen 1982]
- kojibiose + H2O -> 2 D-glucose; Purpureocillium lilacinum, Purpureocillium lilacinum HKS-124 [Kobayashi 2003]
- kojibiose + H2O -> 2 D-glucose (hydrolyzed to e lesser extent than maltose); Thermoplasma acidophilum [Seo 2011]
- kojibiose + H2O -> ?; Apis cerana japonica [Wongchawalit 2006]
- kojibiose + H2O -> alpha-D-glucose + D-glucose; Oryza sativa, Allium fistulosum, Zea mays, Mucor javanicus, Sus scrofa, Equus caballus, Aspergillus niger, Apis mellifera, Aspergillus nidulans, Aspergillus nidulans ABPU1, Mortierella alliacea, Mortierella alliacea YN-15, Panicum miliaceum, Apis cerana japonica, Thermus thermophilus HB8, Thermus thermophilus HB27, Bifidobacterium longum subsp. Longum, Bifidobacterium longum subsp. Longum JCM1217 [Matsui 1988, Suzuki 1984, Matsui 1981, Yamasaki 1973b, Takahashi 1971, Sorensen 1982, Giudicelli 1980, Kita 1991, Kimura 1990, Kato 2002, Nishimoto 2001, Tanaka 2002, Yamasaki 2005, Wongchawalit 2006, Alarico 2008, Kim 2017]
- kojibiose + H2O -> alpha-D-glucose + D-glucose (hydrolysis of the alpha-1,2-glycosidic bond); Entamoeba histolytica, Entamoeba histolytica HM1:IMSS [Bravo-Torres 2004]
- kojibiose + H2O -> alpha-D-glucose + D-glucose (i.e. alpha-D-Glc-(1->2)-D-Glc); Sulfolobus acidocaldarius, Sulfolobus acidocaldarius DSM 639 [Choi 2013]
- kojibiose + H2O -> alpha-D-glucose + D-glucose (low activity); Schizosaccharomyces pombe [Okuyama 2005]
- kojibiose + H2O -> alpha-D-glucose + D-glucose (low activity with alpha-glucosidase Ia and IIa, only traces of activity with alpha-glucosidase Ib and IIb); Sus scrofa [Suzuki 1985a]
- kojibiose + maltose -> 4-O-alpha-kojibiosyl-D-glucose + D-glucose (transglycosylation activity); Purpureocillium lilacinum [Kobayashi 2003]
- L-ascorbic acid alpha-D-glucoside + H2O <=> maltose + L-ascorbic acid; Rattus norvegicus [Muto 1990]
- L-ascorbic acid alpha-D-glucoside <=> maltose + L-ascorbic acid; Rattus norvegicus [Muto 1990]
- leucrose + H2O -> ? (alpha-1,5 linkage); Thermus thermophilus HB8, Thermus thermophilus HB27 [Alarico 2008]
- maltitol + H2O -> ?; Mortierella alliacea [Tanaka 2002]
- malto-oligosaccharides + H2O -> alpha-D-glucose (from starch); Bacillus thuringiensis serovar kurstaki, Bacillus thuringiensis serovar kurstaki HD-1 [Rowe 2004]
- maltodextrin + H2O -> alpha-D-glucose; Oryza sativa, Bacillus subtilis, Saccharolobus solfataricus [Matsui 1988, Schoenert 1999, Giuliano 2004]
- maltodextrin + H2O -> alpha-D-glucose (DP = 13); Apis mellifera [Kimura 1990]
- maltodextrin + H2O -> alpha-D-glucose (DP = 17); Aspergillus niger [Kita 1991]
- maltoheptaose + 6 H2O -> 7 alpha-D-glucose (low activity); Schizosaccharomyces pombe [Okuyama 2005]
- maltoheptaose + H2O -> ?; Thermoascus aurantiacus, Thermoascus aurantiacus CBMAI 756, Sulfurisphaera tokodaii, Sulfurisphaera tokodaii 7 [Carvalho 2010, Park 2013]
- maltoheptaose + H2O -> beta-maltose + maltopentaose; Zea mays [Matsui 1981]
- maltoheptaose + H2O -> D-glucose + ? (assay at pH 6.0, 30°C); Quesada gigas [Fonseca 2010]
- maltoheptaose + H2O -> maltohexaose + D-glucose; Oryza sativa, Saccharolobus solfataricus, Hordeum vulgare, Beta vulgaris, Aspergillus niger, Dysdercus peruvianus, Apis mellifera, Bacteroides thetaiotaomicron, Mortierella alliacea, Trichomonas vaginalis, Solanum tuberosum [Matsui 1988, Rolfsmeier 1995, Im 1995, Yamasaki 1991, Kita 1991, Silva 1995, Kimura 1990, Smith 1991, Tanaka 2002, Ter Kuile 2000, Taylor 2001]
- maltohexaose + 5 H2O -> 6 alpha-D-glucose; Panicum miliaceum [Yamasaki 2005]
- maltohexaose + 5 H2O -> 6 alpha-D-glucose (low activity); Schizosaccharomyces pombe [Okuyama 2005]
- maltohexaose + H2O -> ?; Thermoascus aurantiacus, Thermoascus aurantiacus CBMAI 756, Sulfurisphaera tokodaii, Sulfurisphaera tokodaii 7 [Carvalho 2010, Park 2013]
- maltohexaose + H2O -> beta-maltose + maltotetraose; Zea mays [Matsui 1981]
- maltohexaose + H2O -> D-glucose + ? (assay at pH 6.0, 30°C); Quesada gigas [Fonseca 2010]
- maltohexaose + H2O -> maltopentaose + D-glucose; Oryza sativa, Sus scrofa, Hordeum vulgare, Beta vulgaris, Aspergillus niger, Dysdercus peruvianus, Thermoanaerobacter thermohydrosulfuricus, Apis mellifera, Aureobasidium pullulans, Bacillus subtilis, Bacteroides thetaiotaomicron, Thermomonospora curvata, Mortierella alliacea, Purpureocillium lilacinum, Trichomonas vaginalis, Saccharolobus solfataricus, Saccharolobus solfataricus MT-4 / DSM 5833, Solanum tuberosum, Picrophilus torridus, Sulfolobus acidocaldarius [Matsui 1988, Sorensen 1982, Im 1995, Yamasaki 1991, Kita 1991, Silva 1995, Saha 1991, Kimura 1990, Saha 1993, Schoenert 1999, Smith 1991, Janda 1997, Tanaka 2002, Kobayashi 2003, Ter Kuile 2000, Martino 2001, Taylor 2001, Angelov 2006, Choi 2013]
- maltohexaose + H2O -> maltopentaose + D-glucose (low activity); Apis mellifera [Nishimoto 2001]
- maltooctaose + H2O -> alpha-D-glucose; Oryza sativa, Zea mays, Aspergillus niger, Apis mellifera [Matsui 1988, Matsui 1981, Kita 1991, Kimura 1990]
- maltooligosaccharide + H2O -> ? (the enzyme shows highest specificity for maltose and decreasing values of catalytic efficiency (kcat/Km) toward higher maltooligosaccahrides. AglA specifically liberates glucose from the non-reducing end); Thermoplasma acidophilum [Seo 2011]
- maltooligosaccharides + H2O -> alpha-D-glucose; Thermochaetoides thermophila [Giannesi 2006]
- maltopentaose + 4 H2O -> 5 alpha-D-glucose; Schizosaccharomyces pombe [Okuyama 2005]
- maltopentaose + H2O -> ?; Apis cerana japonica, Thermoascus aurantiacus, Thermoascus aurantiacus CBMAI 756, Sulfurisphaera tokodaii, Sulfurisphaera tokodaii 7 [Wongchawalit 2006, Carvalho 2010, Park 2013]
- maltopentaose + H2O -> alpha-D-glucose + ?; Oryctolagus cuniculus, Oryza sativa, Equus caballus, Homo sapiens, Hordeum vulgare, Beta vulgaris, Aspergillus niger, Dysdercus peruvianus, Apis mellifera, Bacillus subtilis, Bacteroides thetaiotaomicron, Bacteroides thetaiotaomicron 95-1, Thermomonospora curvata, Trichomonas vaginalis, Apis cerana japonica, Picrophilus torridus, Sulfolobus acidocaldarius [Pereira 1989, Matsui 1988, Giudicelli 1980, Chadalavada 1997, Im 1995, Yamasaki 1991, Kita 1991, Silva 1995, Kimura 1990, Schoenert 1999, Smith 1991, Janda 1997, Nishimoto 2001, Ter Kuile 2000, Wongchawalit 2006, Angelov 2006, Choi 2013]
- maltopentaose + H2O -> beta-maltose + maltotriose; Zea mays [Matsui 1981]

References:
[Yamasaki 1977a] Yamasaki, Y.; Suzuki, Y.; Ozawa, J. Three forms of alpha-glucosidase and a glucoamylase from Aspergillus awamori (1977), Agric. Biol. Chem., 41, 2149-2161.
[Takesue 1996] Takesue, Y.; Takesue, S. Purification and characterization of alpha-glucosidase complex from the intestine of the frog, Rana japonica (1996), Biochim. Biophys. Acta, 1296, 152-158.
[Muto 1990] Muto, N.; Nakamura, T.; Yamamoto, I. Enzymatic formation of a nonreducing L-ascorbic acid alpha-glucoside: purification and properties of alpha-glucosidases catalyzing site-specific transglucosylation from rat small intestine (1990), J. Biochem., 107, 222-227.
[Schönert 1998] Schönert, S.; Buder, T.; Dahl, M.K. Identification and enzymatic characterization of the maltose-inducible alpha-glucosidase MalL (sucrase-isomaltase-maltase) of Bacillus subtilis (1998), J. Bacteriol., 180, 2574-2578.
[Pereira 1989] Pereira, B.; Sivakami, S. Neutral maltase/glucoamylase from rabbit renal cortex (1989), Biochem. J., 261, 43-47.
[Matsui 1988] Matsui, H.; Ito, H.; Chiba, S. Low molecular-activity alpha-glucosidase from ungerminated rice seed (1988), Agric. Biol. Chem., 52, 1859-1860.
[Yamasaki 1987] Yamasaki, Y.; Konno, H. Purification and properties of wall-bound alpha-glucosidase from suspension-cultured rice cells (1987), Agric. Biol. Chem., 51, 3239-3244.
[Giblin 1987] Giblin, M.; Kelly, C.T.; Fogarty, W.M. Thermostable alpha-glucosidase produced by Bacillus caldovelox DSM411 (1987), Can. J. Microbiol., 33, 614-618.
[O'Mahony 1987] O'Mahony, M.R.; Kelly, C.T.; Fogarty, W.M. Purification and characterization of the extracellular maltase of Paecilomyces varioti CMI 16196 (1987), Biotechnol. Lett., 9, 317-322.
[Kelly 1986] Kelly, C.T.; Giblin, M.; Fogarty, W.M. Resolution, purification, characterization of two extracellular glucohydrolases, alpha-glucosidase and maltase, of Bacillus licheniformis (1986), Can. J. Microbiol., 32, 342-347.
[Kelly 1985] Kelly, C.T.; Moriarty, M.E.; Fogarty, W.M. Thermostable extracellular alpha-amylase and alpha-glucosidase of Lipomyces starkeyi (1985), Appl. Microbiol. Biotechnol., 22, 352-358.
[Fogarty 1985] Fogarty, W.M.; Kelly, C.T.; Kadam, S.K. Separation and characterization of an alpha-glucosidase and maltase from Bacillus amyloliquefaciens (1985), Can. J. Microbiol., 31, 670-674.
[Yamasaki 1985a] Yamasaki, Y.; Konno, H. Three forms of alpha-glucosidase from suspension-cultured rice cells (1985), Agric. Biol. Chem., 49, 3383-3390.
[Suzuki 1985a] Suzuki, Y.; Uchida, K. Multiple forms of alpha-glucosidase from pig duodenum (1985), Agric. Biol. Chem., 49, 1573-1581.
[Suzuki 1985b] Suzuki, Y.; Uchida, K. An alpha-glucosidase from endosperm of germinating edible beet seeds (1985), Agric. Biol. Chem., 49, 863-865.
[Yamasaki 1985b] Yamasaki, Y.; Konno, H. Two forms of alpha-glucosidase from soybean callus (1985), Agric. Biol. Chem., 49, 849-850.
[Banno 1985] Banno, Y.; Nozawa, Y. Purification and characterization of lysosomal alpha-glucosidase secreted by eukaryote Tetrahymena (1985), J. Biochem., 97, 409-418.
[Thirunavukkarasu 1984] Thirunavukkarasu, M.; Priest, F.G. Purification and characterization of an extracellular and a cellular alpha-glucosidase from Bacillus licheniformis (1984), J. Gen. Microbiol., 130, 3135-3141.
[Suzuki 1984] Suzuki, Y.; Uchida, K. Three forms of alpha-glucosidase from welsh onion (Allium fistulosum L.) (1984), Agric. Biol. Chem., 48, 1343-1345.
[Kelly 1983] Kelly, C.T.; O'Reilly, F.; Fogarty, W.M. Extracellular alpha-glucosidase of an alkalophilic microorganism, Bacillus sp. ATCC 21591 (1983), FEMS Microbiol. Lett., 20, 55-59.
[Matsui 1981] Matsui, H.; Yazawa, I.; Chiba, S. Purification and substrate specificity of sweet corn alpha-glucosidase (1981), Agric. Biol. Chem., 45, 887-894.
[Kelly 1980] Kelly, C.T.; Heffernan, M.E.; Fogarty, W.M. A novel alpha-glucosidase produced by Bacillus amylolyticus (1980), Biotechnol. Lett., 2, 351-356.
[Yamasaki 1979] Yamasaki, Y.; Suzuki, Y. Purification and properties of three forms of alpha-glucosidase from germinated green gram (Phaseolus vidissimus Ten.) (1979), Agric. Biol. Chem., 43, 481-489.
[Peruffo 1978] Peruffo, A.D.B.; Renosto, F.; Pallavicini, C. alpha-Glucosidase from grape berries: partial purification and characterization (1978), Planta, 142, 195-201.
[Yamasaki 1978] Yamasaki, Y.; Suzuki, Y. Purification and properties of alpha-glucosidase and glucoamylase from Lentinus edodes (Berk.) Sing. (1978), Agric. Biol. Chem., 42, 971-980.
[Urlaub 1978] Urlaub, H.; Woeber, G. alpha-Glucosidase, a membrane-bound enzyme of alpha-glucan metabolism in Bacillus amyloliquefaciens. Purification and partial characterization (1978), Biochim. Biophys. Acta, 522, 161-173.
[Matsusaka 1977] Matsusaka, K.; Chiba, S.; Shimomura, T. Purification and substrate specificity of brewer's yeast alpha-glucosidase (1977), Agric. Biol. Chem., 41, 1917-1923.
[Yamasaki 1977c] Yamasaki, Y.; Suzuki, Y.; Ozawa, J. Certain properties of alpha-glucosidase from Mucor racemosus (1977), Agric. Biol. Chem., 41, 1559-1565.
[Yamasaki 1977d] Yamasaki, Y.; Suzuki, Y.; Ozawa, J. Purification and properties of alpha-glucosidase from Penicillium oxalicum (1977), Agric. Biol. Chem., 41, 1451-1458.
[Yamasaki 1973b] Yamasaki, Y.; Miyake, T.; Suzuki, Y. Properties of crystalline alpha-glucosidase from Mucor javanicus (1973), Agric. Biol. Chem., 37, 251-259.
[Suzuki 1976] Suzuki, Y.; Yuki, T.; Kishigami, T.; Abe, S. Purification and properties of extracellular alpha-glucosidase of a thermophile, Bacillus thermoglucosidius KP 1006 (1976), Biochim. Biophys. Acta, 445, 386-397.
[Yamasaki 1976b] Yamasaki, Y.; Suzuki, Y.; Ozawa, J. Purification and properties of alpha-glucosidase from Penicillium purpurogenum (1976), Agric. Biol. Chem., 40, 669-676.
[Takahashi 1971] Takahashi, N.; Shimomura, T.; Chiba, S. Studies on alpha-glucosidase in rice. Part I. Isolation and some properties of alpha-glucosidase I and alpha-glucosidase II (1971), Agric. Biol. Chem., 35, 2015-2024.
[Matsui 1983] Matsui, H.; Chiba, S. Purification and some properties of pig liver acid alpha-glucosidase (1983), Agric. Biol. Chem., 47, 707-713.
[Sorensen 1982] Sorensen, S.H.; Noren, O.; Sjoestroem, H.; Danielsen, E.M. Amphiphilic pig intestinal microvillus maltase/glucoamylase. Structure and specificity (1982), Eur. J. Biochem., 126, 559-568.
[Minamiura 1982] Minamiura, N.; Matoba, K.; Nishinaka, H.; Yamamoto, T. Identity of alpha-glucosidase of human kidney with urine F-1 alpha-glucosidase (1982), J. Biochem., 91, 809-816.
[Giudicelli 1980] Giudicelli, J.; Emiliozzi, R.; Vannier, C.; de Burlet, G.; Sudaka, P. Purification by affinity chromatography and characterization of a neutral alpha-glucosidase from horse kidney (1980), Biochim. Biophys. Acta, 612, 85-96.
[Bruni 1970] Bruni, C.B.; Sica, V.; Auricchio, F.; Covelli, I. Further kinetic and structural characterization of the lysosomal alpha-D-glucoside glucohydrolase from cattle liver (1970), Biochim. Biophys. Acta, 212, 470-477.
[Chadalavada 1997] Chadalavada, D.M.; Sivakami, S. Purification and biochemical characterisation of human placental acid alpha-glucosidase (1997), Biochem. Mol. Biol. Int., 42, 1051-1061.
[Hermans 1991] Hermans, M.M.P.; Kroos, M.A.; van Beeumen, J.; Oostra, B.A.; Reuser, A.J.J. Human lysosomal alpha-glucosidase. Characterization of the catalytic site (1991), J. Biol. Chem., 266, 13507-13512.
[Reiser 1995] Reiser, V.; Gasperik, J. Purification and characterization of the cell-wall-associated and extracellular alpha-glucosidase from Saccharomyces fibuligera (1995), Biochem. J., 308, 753-760.
[Piller 1996] Piller, K.; Daniel, R.M.; Petach, H.H. Properties and stabilization of an extracellular alpha-glucosidase from the extremely thermophilic archaebacteria Thermococcus strain AN1: enzyme activity at 130¦C (1996), Biochim. Biophys. Acta, 1292, 197-205.
[Rolfsmeier 1995] Rolfsmeier, M.; Blum, P. Purification and characterization of a maltase from the extremely thermophilic crenarchaeote Sulfolobus solfataricus (1995), J. Bacteriol., 177, 482-485.
[Im 1995] Im, H.; Henson, C.A. Characterization of high pI alpha-glucosidase from germinated barley seeds: substrate specificity subsite affinities and active-site residues (1995), Carbohydr. Res., 277, 145-159.
[Yamasaki 1991] Yamasaki, Y.; Konno, H. Purification and properties of alpha-glucosidase from suspension-cultured sugar-beet cells (1991), Phytochemistry, 30, 2861-2863.
[Kita 1991] Kita, A.; Matsui, H.; Somoto, A.; Kimura, A.; Takata, M.; Chiba, S. Substrate specificity and subsite affinities of crystalline alpha-glucosidase from Aspergillus niger (1991), Agric. Biol. Chem., 55, 2327-2335.
[Silva 1995] Silva, C.P.; Terra, W.R. An alpha-glucosidase from perimicrovillar membranes of Dysdercus peruvianus (hemiptera: pyrrhocoridae) midgut cells. Purification and properties (1995), Insect Biochem. Mol. Biol., 25, 487-494.
[Mehrani 1993] Mehrani, H.; Storey, K.B. Characterization of alpha-glucosidases from rainbow trout liver (1993), Arch. Biochem. Biophys., 306, 188-194.
[Bijvoet 1998] Bijvoet, A.G.A.; Kroos, M.A.; Pieper, F.R.; van der Vliet, M.; de Boer, H.; van der Ploeg, A.T.; Verbeet, M.P.; Reuser, A.J.J. Recombinant human acid alpha-glucosidase: high level production in mouse milk, biochemical characteristics, correction of enzyme deficiency in GSDII KO mice (1998), Hum. Mol. Genet., 7, 1815-1824.
[Muslin 2000] Muslin, E.H.; Kanikula, A.M.; Clark, S.E.; Henson, C.A. Overexpression, purification, and characterization of a barley alpha-glucosidase secreted by Pichia pastoris (2000), Protein Expr. Purif., 18, 20-26.
[Duan 1995] Duan, K.J.; Sheu, D.C.; Lin, C.T. Transglucosylation of a fungal alpha-glucosidase. The enzyme properties and correlation of isomaltooligosaccharide production (1995), Ann. N. Y. Acad. Sci., 750, 325-328.
[Nakao 1994] Nakao, M.; Nakayama, T.; Harada, M.; Kakudo, A.; Ikemoto, H.; Kobayashi, S.; Shibano, Y. Purification and characterization of a Bacillus sp. SAM1606 thermostable alpha-glucosidase with transglucosylation activity (1994), Appl. Microbiol. Biotechnol., 41, 337-343.
[Saha 1991] Saha, B.C.; Zeikus, J.G. Characterization of thermostable alpha-glucosidase from Clostridium thermosulfuricum 39E (1991), Appl. Microbiol. Biotechnol., 35, 568-571.
[Kimura 1990] Kimura, A.; Takewaki, S.; Matsui, H.; Kubota, M.; Chiba, S. Allosteric properties, substrate specificity and subsite affinities of honeybee alpha-glucosidase I (1990), J. Biochem., 107, 762-768.
[Saha 1993] Saha, B.C.; Bothast, R.J. Production and characteristics of an intracellular alpha-glucosidase from a color variant strain of Aureobasidium pullulans (1993), Curr. Microbiol., 27, 73-77.
[Schoenert 1999] Schoenert, S.; Buder, T.; Dahl, M.K. Properties of maltose-inducible alpha-glucosidase MalL (sucrase-isomaltase-maltase) in Bacillus subtilis: evidence for its contribution to maltodextrin utilization (1999), Res. Microbiol., 150, 167-177.
[Constantino 1990] Constantino, H.R.; Brown, S.H.; Kelly, R.M. Purification and characterization of an alpha-glucosidase from a hyperthermophilic archaebacterium, Pyrococcus furiosus, exhibiting a temperature optimum of 105 to 115¦C (1990), J. Bacteriol., 172, 3654-3660.
[Smith 1991] Smith, K.A.; Salyers, A.A. Characterization of a neopullulanase and an alpha-glucosidase from Bacteroides thetaiotaomicron 95-1 (1991), J. Bacteriol., 173, 2962-2968.
[Gupta 1993] Gupta, A.K.; Gautam, S.P. Purification and properties of an extracellular alpha-glucosidase from the thermophilic fungus Malbranchea sulfurea (1993), J. Gen. Microbiol., 139, 963-967.
[Janda 1997] Janda, L.; Pavelka, T.; Tichy, P.; Spizek, J.; Petricek, M. Production and properties of alpha-glucosidase from the thermotolerant bacterium Thermomonospora curvata (1997), J. Appl. Microbiol., 83, 470-476.
[Bravo-Torres 2003] Bravo-Torres, J.C.; Calvo-Mendez, C.; Flores-Carreon, A.; Lopez-Romero, E. Purification and biochemical characterization of a soluble alpha-glucosidase from the parasite Entamoeba histolytica (2003), Antonie van Leeuwenhoek, 84, 169-178.
[Kato 2002] Kato, N.; Suyama, S.; Shirokane, M.; Kato, M.; Kobayashi, T.; Tsukagoshi, N. Novel alpha-glucosidase from Aspergillus nidulans with strong transglycosylation activity (2002), Appl. Environ. Microbiol., 68, 1250-1256.
[Kashiwabara 2000] Kashiwabara, S.I.; Azuma, S.; Tsuduki, M.; Suzuki, Y. The primary structure of the subunit in Bacillus thermoamyloliquefaciens KP1071 molecular weight 540,000 homohexameric alpha-glucosidase II belonging to the glycosyl hydrolase family 31 (2000), Biosci. Biotechnol. Biochem., 64, 1379-1393.
[Nishimoto 2001] Nishimoto, M.; Kubota, M.; Tsuji, M.; Mori, H.; Kimura, A.; Matsui, H.; Chiba, S. Purification and substrate specificity of honeybee, Apis mellifera L., alpha-glucosidase III (2001), Biosci. Biotechnol. Biochem., 65, 1610-1616.
[Tanaka 2002] Tanaka, Y.; Aki, T.; Hidaka, Y.; Furuya, Y.; Kawamoto, S.; Shigeta, S.; Ono, K.; Suzuki, O. Purification and characterization of a novel fungal alpha-glucosidase from Mortierella alliacea with high starch-hydrolytic activity (2002), Biosci. Biotechnol. Biochem., 66, 2415-2423.
[Kobayashi 2003] Kobayashi, I.; Tokuda, M.; Hashimoto, H.; Konda, T.; Nakano, H.; Kitahata, S. Purification and characterization of a new type of alpha-glucosidase from Paecilomyces lilacinus that has transglucosylation activity to produce alpha-1,3- and alpha-1,2-linked oligosaccharides (2003), Biosci. Biotechnol. Biochem., 67, 29-35.
[Bravo-Torres 2004] Bravo-Torres, J.C.; Villagomez-Castro, J.C.; Calvo-Mendez, C.; Flores-Carreon, A.; Lopez-Romero, E. Purification and biochemical characterisation of a membrane-bound alpha-glucosidase from the parasite Entamoeba histolytica (2004), Int. J. Parasitol., 34, 455-462.
[Nashiru 2001] Nashiru, O.; Koh, S.; Lee, S.Y.; Lee, D.S. Novel alpha-glucosidase from extreme thermophile Thermus caldophilus GK24 (2001), J. Biochem. Mol. Biol., 34, 347-354.
[Ter Kuile 2000] Ter Kuile, B.H.; Hrdy, I.; Sanchez, L.B.; Muller, M. Purification and specificity of two alpha-glucosidase isoforms of the parasitic protist Trichomonas vaginalis (2000), J. Eukaryot. Microbiol., 47, 440-442.
[Martino 2001] Martino, A.; Schiraldi, C.; Fusco, S.; Di Lernia, I.; Costabile, T.; Pellicano, T.; Marotta, M.; Generoso, M.; van der Oost, J.; Sensen, C.W.; Charlebois, R.L.; Moracci, M.; Rossi, M.; De Rosa, M. Properties of the recombinant alpha-glucosidase from Sulfolobus solfataricus in relation to starch processing (2001), J. Mol. Catal. B, 11, 787-794.
[Chang 2001] Chang, S.T.; Parker, K.N.; Bauer, M.W.; Kelly, R.M. alpha-Glucosidase from Pyrococcus furiosus (2001), Methods Enzymol., 330, 260-269.
[Taylor 2001] Taylor, M.A.; Ross, H.A.; McRae, D.; Wright, F.; Viola, R.; Davies, H.V. Copy-DNA cloning and characterisation of a potato alpha-glucosidase: expression in Escherichia coli and effects of down-regulation in transgenic potato (2001), Planta, 213, 258-264.
[Okuyama 2005] Okuyama, M.; Tanimoto, Y.; Ito, T.; Anzai, A.; Mori, H.; Kimura, A.; Matsui, H.; Chiba, S. Purification and characterization of the hyper-glycosylated extracellular alpha-glucosidase from Schizosaccharomyces pombe (2005), Enzyme Microb. Technol., 37, 472-480.
[Rowe 2004] Rowe, G.E.; Margaritis, A. Enzyme kinetic properties of alpha-1,4-glucosidase in Bacillus thuringiensis (2004), Biochem. Eng. J., 17, 121-128.
[Andreotti 2006] Andreotti, G.; Giordano, A.; Tramice, A.; Mollo, E.; Trincone, A. Hydrolyses and transglycosylations performed by purified alpha-D-glucosidase of the marine mollusc Aplysia fasciata (2006), J. Biotechnol., 122, 274-284.
[Yamasaki 2005] Yamasaki, Y.; Fujimoto, M.; Kariya, J.; Konno, H. Purification and characterization of an alpha-glucosidase from germinating millet seeds (2005), Phytochemistry, 66, 851-857.
[Marin 2006] Marin, D.; Linde, D.; Lobato, M.F. Purification and biochemical characterization of an alpha-glucosidase from Xanthophyllomyces dendrorhous (2006), Yeast, 23, 117-125.
[Giuliano 2004] Giuliano, M.; Schiraldi, C.; Marotta, M.R.; Hugenholtz, J.; De Rosa, M. Expression of Sulfolobus solfataricus alpha-glucosidase in Lactococcus lactis (2004), Appl. Microbiol. Biotechnol., 64, 829-832.
[Wongchawalit 2006] Wongchawalit, J.; Yamamoto, T.; Nakai, H.; Kim, Y.M.; Sato, N.; Nishimoto, M.; Okuyama, M.; Mori, H.; Saji, O.; Chanchao, C.; Wongsiri, S.; Surarit, R.; Svasti, J.; Chiba, S.; Kimura, A. Purification and characterization of alpha-glucosidase I from Japanese honeybee (Apis cerana japonica) and molecular cloning of its cDNA (2006), Biosci. Biotechnol. Biochem., 70, 2889-2898.
[Mohamed 2007] Mohamed, S.A.; Fahmy, A.S.; Salah, H.A. Disaccharidase activities in camel small intestine: Biochemical investigations of maltase-glucoamylase activity (2007), Comp. Biochem. Physiol. B, 146B, 124-130.
[Rolfsmeier 1998] Rolfsmeier, M.; Haseltine, C.; Bini, E.; Clark, A.; Blum, P. Molecular characterization of the alpha-glucosidase gene (malA) from the hyperthermophilic archaeon Sulfolobus solfataricus (1998), J. Bacteriol., 180, 1287-1295.
[Angelov 2006] Angelov, A.; Putyrski, M.; Liebl, W. Molecular and biochemical characterization of alpha-glucosidase and alpha-mannosidase and their clustered genes from the thermoacidophilic archaeon Picrophilus torridus (2006), J. Bacteriol., 188, 7123-7131.
[Tsujimoto 2007] Tsujimoto, Y.; Tanaka, H.; Takemura, R.; Yokogawa, T.; Shimonaka, A.; Matsui, H.; Kashiwabara, S.; Watanabe, K.; Suzuki, Y. Molecular determinants of substrate recognition in thermostable alpha-glucosidases belonging to glycoside hydrolase family 13 (2007), J. Biochem., 142, 87-93.
[Sim 2008] Sim, L.; Quezada-Calvillo, R.; Sterchi, E.E.; Nichols, B.L.; Rose, D.R. Human intestinal maltase-glucoamylase: crystal structure of the N-terminal catalytic subunit and basis of inhibition and substrate specificity (2008), J. Mol. Biol., 375, 782-792.
[Giannesi 2006] Giannesi, G.C.; Polizeli, M.de L.; Terenzi, H.F.; Jorge, J.A. A novel alpha-glucosidase from Chaetomium thermophilum var. coprophilum that converts maltose into trehalose: Purification and partial characterisation of the enzyme (2006), Process Biochem., 41, 1729-1735.
[Alarico 2008] Alarico, S.; da Costa, M.S.; Empadinhas, N. Molecular and physiological role of the trehalose-hydrolyzing alpha-glucosidase from Thermus thermophilus HB27 (2008), J. Bacteriol., 190, 2298-2305.
[Wan 2008] Wan, L.; Lee, C.C.; Hsu, C.M.; Hwu, W.L.; Yang, C.C.; Tsai, C.H.; Tsai, F.J. Identification of eight novel mutations of the acid alpha-glucosidase gene causing the infantile or juvenile form of glycogen storage disease type II (2008), J. Neurol., 255, 831-838.
[McVie-Wylie 2008] McVie-Wylie, A.J.; Lee, K.L.; Qiu, H.; Jin, X.; Do, H.; Gotschall, R.; Thurberg, B.L.; Rogers, C.; Raben, N.; OCallaghan, M.; Canfield, W.; Andrews, L.; McPherson, J.M.; Mattaliano, R.J. Biochemical and pharmacological characterization of different recombinant acid alpha-glucosidase preparations evaluated for the treatment of Pompe disease (2008), Mol. Genet. Metab., 94, 448-455.
[da Silva 2009] da Silva, T.M.; Michelin, M.; Damasio, A.R.; Maller, A.; Almeida, F.B.; Ruller, R.; Ward, R.J.; Rosa, J.C.; Jorge, J.A.; Terenzi, H.F.; Polizeli, M.d.e..L. Purification and biochemical characterization of a novel alpha-glucosidase from Aspergillus niveus (2009), Antonie van Leeuwenhoek, 96, 569-578.
[Erban 2009] Erban, T.; Erbanova, M.; Nesvorna, M.; Hubert, J. The importance of starch and sucrose digestion in nutritive biology of synanthropic acaridid mites: alpha-amylases and alpha-glucosidases are suitable targets for inhibitor-based strategies of mite control (2009), Arch. Insect Biochem. Physiol., 71, 139-158.
[Fonseca 2010] Fonseca, F.V.; Silva, J.R.; Samuels, R.I.; DaMatta, R.A.; Terra, W.R.; Silva, C.P. Purification and partial characterization of a midgut membrane-bound alpha-glucosidase from Quesada gigas (Hemiptera: Cicadidae) (2010), Comp. Biochem. Physiol. B, 155, 20-25.
[Zhou 2009] Zhou, C.; Xue, Y.; Zhang, Y.; Zeng, Y.; Ma, Y. Recombinant expression and characterization of Thermoanaerobacter tengcongensis thermostable alpha-glucosidase with regioselectivity for high yield isomaltooligosaccharides synthesis (2009), J. Microbiol. Biotechnol., 19, 1547-1556.
[Carvalho 2010] Carvalho, A.F.; Boscolo, M.; da Silva, R.; Ferreira, H.; Gomes, E. Purification and characterization of the alpha-glucosidase produced by thermophilic fungus Thermoascus aurantiacus CBMAI 756 (2010), J. Microbiol., 48, 452-459.
[Park 2013] Park, J.E.; Park, S.H.; Woo, J.Y.; Hwang, H.S.; Cha, J.; Lee, H. Enzymatic properties of a thermostable alpha-glucosidase from acidothermophilic crenarchaeon Sulfolobus tokodaii strain 7 (2013), J. Microbiol. Biotechnol., 23, 56-63.
[Choi 2013] Choi, K.H.; Hwang, S.; Cha, J. Identification and characterization of MalA in the maltose/maltodextrin operon of Sulfolobus acidocaldarius DSM639 (2013), J. Bacteriol., 195, 1789-1799.
[Kaewmuangmoon 2013] Kaewmuangmoon, J.; Kilaso, M.; Leartsakulpanich, U.; Kimura, K.; Kimura, A.; Chanchao, C. Expression of a secretory alpha-glucosidase II from Apis cerana indica in Pichia pastoris and its characterization (2013), BMC Biotechnol., 13, 16.
[Seo 2011] Seo, S.; Choi, K.; Hwang, S.; Kim, J.; Park, C.; Rho, J.; Cha, J. Characterization of the catalytic and kinetic properties of a thermostable Thermoplasma acidophilum alpha-glucosidase and its transglucosylation reaction with arbutin (2011), J. Mol. Catal. B, 72, 305-312 .
[Yang 2016] Yang, H.; Chan, A.L.; LaVallo, V.; Cheng, Q. Quantitation of alpha-glucosidase activity using fluorinated carbohydrate array and MALDI-TOF-MS (2016), ACS Appl. Mater. Interfaces, 8, 2872-2878 .
[Wang 2017b] Wang, S.; Wang, Q.; Zhou, Y.; Lu, Z.; Zhang, G.; Ma, Y. A new GH13 alpha-glucosidase from alkaliphilic Bacillus pseudofirmus 703 with both exo-alpha-1, 4-glucosidase and oligo-1, 6-glucosidase activities toward amylopectin (2017), Int. J. Biol. Macromol., 101, 973-982 .
[Kim 2017] Kim, N.R.; Jeong, D.W.; Ko, D.S.; Shim, J.H. Characterization of novel thermophilic alpha-glucosidase from Bifidobacterium longum (2017), Int. J. Biol. Macromol., 99, 594-599 .